Cardiac development (SBML model, repository sybila/biodivine-boolean-models)

Publication: PMID 23056457

Two types of distinct cardiac progenitor cell populations can be identified during early heart development: the first heart field (FHF) and second heart field (SHF) lineage that later form the mature heart. They can be characterized by differential expression of transcription and signaling factors. These regulatory factors influence each other forming a gene regulatory network. Here, we present a core gene regulatory network for early cardiac development based on published temporal and spatial expression data of genes and their interactions. This gene regulatory network was implemented in a Boolean computational model. Simulations reveal stable states within the network model, which correspond to the regulatory states of the FHF and the SHF lineages. Furthermore, we are able to reproduce the expected temporal expression patterns of early cardiac factors mimicking developmental progression. Additionally, simulations of knock-down experiments within our model resemble published phenotypes of mutant mice. Consequently, this gene regulatory network retraces the early steps and requirements of cardiogenic mesoderm determination in a way appropriate to enhance the understanding of heart development.

Compartments: extracellular; cytosol

Species
- exogen_BMP2_I [extracellular]: symbol S_10; fixed. External signaling factor BMP2 number 1
- Mesp1 [cytosol]: symbol S_1; initial 0; levels 0-1. Transcription factor Mesp1 Human UniProt AccessionID: Q9BRJ9 Mouse UniProt AccessionID: P97309
- Isl1 [cytosol]: symbol S_2; initial 0; levels 0-1. LIM homeodomain transcription factor Islet1 (mouse)
- canWnt [cytosol]: symbol S_3; initial 0; levels 0-1. Canonical Wnt signaling Wnt-3a (mouse) UniProt Accession ID: P27467
- Nkx2_5 [cytosol]: symbol S_4; initial 0; levels 0-1. Early cardiac regulatory gene Nkx-2.5 Human UniProt AccessionID: P52952 Mouse UniProt AccessionID: P42582
- Tbx5 [cytosol]: symbol S_5; initial 0; levels 0-1. T-box transcription factor TBX5 Gene Name: TBX5 UniProt ID: Q99593 Gene ID: 6910 FHF transcription factor
- Fgf8 [cytosol]: symbol S_6; initial 0; levels 0-1. Fibroblast growth factor 8 (mouse) UniProt Accession ID: P37237 Fibroblast growth factor 8 (human) UniProt Accession ID: P55075
- Bmp2 [cytosol]: symbol S_7; initial 0; levels 0-1. Bone morphogenetic protein 2 (mouse) Endothermal signal UniProt Accession ID: P21274
- Foxc1_2 [cytosol]: symbol S_8; initial 0; levels 0-1. Forkhead box protein C1 UniProt AccessionID: Q12948 Forkhead box protein C2 UniProt AccessionID: Q99958
- Dkk1 [cytosol]: symbol S_9; initial 0; levels 0-1. (Human) Uniprot Accession ID: O94907 (Mouse) UniProt Accession ID: O54908
- exogen_canWnt_II [cytosol]: symbol S_11; initial 0; levels 0-1. Exogenous canonical Wnt signaling II
- exogen_BMP2_II [cytosol]: symbol S_12; initial 0; levels 0-1. Exogenous BMP2
- exogen_CanWnt_I [cytosol]: symbol S_13; initial 0; levels 0-1. Exogenous canonical Wnt signaling
- GATAs [cytosol]: symbol S_14; initial 0; levels 0-1. Transcription factor GATA-4 (human) UniProt AccessionID: P43694 Transcription factor GATA-4 (mouse) UniProt AccessionID: Q08369
- Tbx1 [cytosol]: symbol S_15; initial 0; levels 0-1. T-box transcription factor 1 Mouse UniProt AccessionID: P70323

Logical rules
- Mesp1 [cytosol]: level 1 if S_3 = 1 and not (S_12 = 1); otherwise 0
   inputs: canWnt [cytosol] (activates), exogen_BMP2_II [cytosol] (inhibits)
   canWnt positively regulates Mesp1 [1,2]. exogen_BMP2_II negatively regulates Mesp1 [1].
- Isl1 [cytosol]: level 1 if S_1 = 1 or S_15 = 1 or S_6 = 1 or S_3 = 1 and S_11 = 1; otherwise 0
   inputs: canWnt [cytosol] (activates), Fgf8 [cytosol] (activates), Tbx1 [cytosol] (activates), exogen_canWnt_II [cytosol] (activates), Mesp1 [cytosol] (activates)
   CanWnt in conjunction with exogen_canWnt_II up regulates Isl1 [1,2,3]. Fgf8 positively regulates Isl1 [1,4]. Mesp1 positively regulates Isl1 [1,5,6]. Tbx1 positively regulates Isl1 [1,7].
- canWnt [cytosol]: level 1 if S_11 = 1; otherwise 0
   inputs: exogen_canWnt_II [cytosol] (activates)
   exogen_canWnt_II positively regulates canWnt [1].
- Nkx2_5 [cytosol]: level 1 if S_5 = 1 or S_15 = 1 or S_1 = 1 and S_9 = 1 or S_7 = 1 and S_14 = 1 or S_2 = 1 and S_14 = 1; otherwise 0
   inputs: Bmp2 [cytosol] (activates), Isl1 [cytosol] (activates), Tbx1 [cytosol] (activates), Dkk1 [cytosol] (activates), Tbx5 [cytosol] (activates), GATAs [cytosol] (activates), Mesp1 [cytosol] (activates)
   GATAs in conjunction with either Isl1 or Bmp2 up regulate Nkx2_5 [1,2,3,4].  Mesp1 and Dkk1 in conjunction positively regulates Nkx2_5 [1,5,6,7]. Tbx1 positively regulates Nkx2_5 [1,2]. Tbx5 positively regulates Nkx2_5 [1,2,8].
- Tbx5 [cytosol]: level 1 if S_5 = 1 and not (S_3 = 1 or S_9 = 1 and not (S_5 = 1) and not (S_1 = 1) or S_15 = 1) or S_4 = 1 and not (S_3 = 1 or S_9 = 1 and not (S_5 = 1) and not (S_1 = 1) or S_15 = 1) or S_1 = 1 and not (S_3 = 1 or S_9 = 1 and not (S_5 = 1) and not (S_1 = 1) or S_15 = 1); otherwise 0
   inputs: Nkx2_5 [cytosol] (activates), canWnt [cytosol] (inhibits), Dkk1 [cytosol] (inhibits), Tbx1 [cytosol] (inhibits), Tbx5 [cytosol] (dual effect), Mesp1 [cytosol] (dual effect)
   Mesp1 activates Tbx5. Dkk1 inhibits Tbx5 when Mesp1 and Tbx5 are inactive. Tbx1 inhibits Tbx5. Tbx5 activates Tbx5. canWnt inhibits Tbx5. Nkx2_5 activates Tbx5.
- Fgf8 [cytosol]: level 1 if S_15 = 1 and not (S_1 = 1) or S_8 = 1 and not (S_1 = 1); otherwise 0
   inputs: Tbx1 [cytosol] (activates), Mesp1 [cytosol] (inhibits), Foxc1_2 [cytosol] (activates)
   Foxc1_2 or Tbx1 positively regulate Fgf8 [1,2,3]. Mesp1 negatively regulates Fgf8 [1,4].
- Bmp2 [cytosol]: level 1 if S_12 = 1 and not (S_3 = 1); otherwise 0
   inputs: canWnt [cytosol] (inhibits), exogen_BMP2_II [cytosol] (activates)
   Bmp2 is negatively regulated by canWnt [1,2]. Bmp2 is positively regulated by exogen_BMP2_II [1].
- Foxc1_2 [cytosol]: level 1 if S_3 = 1 and S_11 = 1; otherwise 0
   inputs: canWnt [cytosol] (activates), exogen_canWnt_II [cytosol] (activates)
   canWnt and exogen_canWnt_II independently positively regulate Foxc1_2 [1,2,3].
- Dkk1 [cytosol]: level 1 if S_1 = 1 or S_3 = 1 and not (S_12 = 1); otherwise 0
   inputs: canWnt [cytosol] (activates), exogen_BMP2_II [cytosol] (inhibits), Mesp1 [cytosol] (activates)
   Mesp1 positively regulates Dkk1 [1,3]. canWnt and not exogen_BMP2_II in conjunction regulate Dkk1 [1,2].
- exogen_canWnt_II [cytosol]: level 1 if S_13 = 1; otherwise 0
   inputs: exogen_CanWnt_I [cytosol] (activates)
   exong_canWnt_I positively regulates exogen_canWnt_II [1].
- exogen_BMP2_II [cytosol]: level 1 if S_10 = 1; otherwise 0
   inputs: exogen_BMP2_I [extracellular] (activates)
   exogen_BMP2_I positively regulates exogen_BMP2_II [1].
- exogen_CanWnt_I [cytosol]: level 1 if S_13 = 1; otherwise 0
   inputs: exogen_CanWnt_I [cytosol] (activates)
   exogen_CanWnt_I is regulated by iteself [1].
- GATAs [cytosol]: level 1 if S_4 = 1 or S_5 = 1 or S_1 = 1; otherwise 0
   inputs: Nkx2_5 [cytosol] (activates), Tbx5 [cytosol] (activates), Mesp1 [cytosol] (activates)
   Nkx2_5, Mesp1, and Tbx5 all independently up regulate GATAs [1,2,3,4,5,6].
- Tbx1 [cytosol]: level 1 if S_8 = 1; otherwise 0
   inputs: Foxc1_2 [cytosol] (activates)
   Foxc1_2 positively regulates Tbx1 [1,2,3].